NAD de novo biosynthesis I

Organisms with evidence: Arabidopsis thaliana, Gossypium hirsutum, Nicotiana rustica, Nicotiana tabacum, Ricinus communis
Source: PlantCyc 17.0

Identifier: PYRIDNUCSYN-PWY
Pathway class: NAD Biosynthesis
Linked pathways: NAD+ -> NAD(P)/NADPH interconversion
Expected taxonomic range: Eukaryota; Bacteria
References: PMID 20838591, 16698895, 14977569, 14593172, 6338879, 4422841, 11198422, 16714307, 11153263, 12062417, 13731310, 4321550, 4351074, 14013029

Summary:
General background Nicotinamide adenine dinucleotide (NAD) and its phosphorylated derivative, nicotinamide adenine dinucleotide phosphate (NADP) are two of the most important coenzymes in redox reactions in the cell. Generally, NAD is involved in catabolic reactions, while NADP is involved in anabolic reactions. Because of the positive charge on the nitrogen atom in the nicotinamide ring, the oxidized forms of these compounds are often depicted as NAD+ and NADP+, respectively. Most oxidation reactions in cells are accomplished by the removal of hydrogen atoms. In reactions where NAD or NADP participate, two hydrogen atoms are typically removed from the substrate. During the reduction of NAD+ (or NADP+) the molecule acquires two electrons and one proton, while the second proton is released into the medium. Thus a typical reaction involving NAD is in the form: NAD+ + 2H -> NADH + H+ Additional roles for NAD in the cell have been suggested, including involvement in transcriptional regulation, longevity, and age-associated diseases. In yeast, it has been shown that NAD affects longevity and transcriptional silencing through the regulation of the Sir2p family of NAD-dependent deacetylases [PMID 12648681, 14724176]. NAD is synthesized via two major pathway families in both prokaryotic and eukaryotic systems; the de novo pathway, and the salvage pathway. About this pathway As a general rule, most prokaryotes utilize the aspartate de novo pathway, in which the nicotinate moiety of NAD is synthesized from aspartate [PMID 11153263], while in eukaryotes, the de novo pathway starts with tryptophan [PMID 12062417] (NAD de novo biosynthesis II (from tryptophan)). The first attempt to elucidate a procaryotic pathway to NAD was reported by Ortega and Brown in 1960 [PMID 13731310]. They implicated (incorrectly) glycerol and a dicarboxylic acid as precursors in the synthesis of the pyridine ring of NAD in E. coli. Subsequent work by Chandler et al. [PMID 4321550] established that L-aspartate is the dicarboxylic acid precursor. Suzuki et al., in 1973, established that the three carbon precursor is dihydroxyacetone phosphate (DHAP) and not glycerol [PMID 4351074]. In addition, Andreoli et al demonstrated that quinolinate was a key intermediate in this pathway [PMID 14013029]. Eventually it became clear that quinolinate is indeed a precursor, not only in this pathway, but in all known NAD biosynthetic pathways. In plants: In plants current evidence strongly supports the NAD biosynthetic route from L-aspartate. However, the finding of gene homologs encoding enzymes of the early steps in the kynurenine pathway (NAD de novo biosynthesis II (from tryptophan) in the genome sequence of rice (Oryza sativa) does not rule out this pathway in monocotyledones and remains to be further investigated [PMID 16698895] [PMID 14977569]. The genome of the dicotyledonous plant Arabidopsis thaliana contains homologs to all genes that encode enzymatic steps in the corresponding bacterial pathway (this pathway). Many of those homologous sequences are found in cDNA databases [PMID 14593172] which indicates their transcription and functional role as protein encoding genes. The first reaction is the conversion of L-aspartate to iminoaspartate catalyzed by the L-aspartate oxidase (AO). This enzyme has been partially purified from cotton [PMID 6338879]. The cDNA has also been isolated from Arabidopsis thaliana and its molecular function confirmed through functional complementation of L-aspartate oxidase deficient E. coli mutants (nadB-) [PMID 16698895]. It should be pointed out that the catalyzed reaction differs from the enzyme of the same name, assigned to EC 1.4.3.16, which deaminates L-aspartate forming oxaloacetate and NH3. Comparable to the L-aspartate oxidase of Arabidopsis thaliana the quinolinate synthase (QS) of this plant has been identified using a genomic approach. It could be demonstrated that the recombinant protein complemented quinolinate synthase deficient E. coli mutants (nadA-) as well as the embryo-lethal phenotype of the homozygous allele in Arabidopsis [PMID 16698895]. The third reaction in the early steps of NAD biosynthesis from L-aspartate is catalyzed by quinolinate phosphoribosyltransferase (QPRtase) which has been isolated and characterized from different plants [PMID 4422841] [PMID 11198422] [PMID 16698895]. The enzyme catalyzes the formation of nicotinate mononucleotide (NaMN) the first intermediate that is also a component of the NAD recycling cycle [PMID 16714307]. The activity of the last two enzymes of the pathway, nicotinic-acid mononucleotide adenylyltransferase (NaMN-AT) and NAD synthase (NAD-S) has been determined in tobacco. For Arabidopsis thaliana those enzymes have been shown to exist as homologs in the genome, each of them encoded by a single gene [PMID 16698895] [PMID 14977569] but their biochemical function remains to be confirmed.

Reaction steps:
1. L-aspartate + dioxygen => H+ + 2-iminosuccinate + hydrogen peroxide (EC 1.4.3.16; L-ASPARTATE-OXID-RXN)
   enzyme: L-aspartate oxidase [Gossypium hirsutum], gene not recorded; inhibited by NAD+; evidence: PMID 6338879. Note: L-aspartate oxidase was partially purified from callus tissues of Gossypium hirsutum. The enzyme expressed high specificity towards L-aspartate and did not accept L-glutamate, D-aspartate or D- or L-alanine.
   enzyme: L-aspartate oxidase [Chlamydomonas reinhardtii], encoded by Cre12.g528450
   enzyme: L-aspartate oxidase [Arabidopsis thaliana], encoded by AT5G14760; evidence: PMID 16698895, 14977569. Note: The cDNA encoding L-aspartate oxidase (AO) has been identified in Arabidopsis thaliana using a genomic approach. The molecular function of the oxidative convertion of L-aspartate to iminoaspartete (synonym α-iminosuccinate) and hydrogen peroxide differs from EC 1.4.3.16 by not expressing deaminating activity, i.e. NH3 release. The enzyme activity was confirmed through functional complementation of L-aspartate oxidase deficient E. coli mutants (nadB-). Disruption of AO causes embryo-lethal phenotypes of Arabidopsis thaliana. The transformation of heterozygous plants with a constitutively expressed wild-type AO vector complemented the embryo-lethal phenotype of the homozygous allele.
2. 2-iminosuccinate + glycerone phosphate => quinolinate + 2 H2O + phosphate (EC 2.5.1.72; QUINOLINATE-SYNTHA-RXN)
   enzyme: quinolinate synthetase [Chlamydomonas reinhardtii], encoded by Cre06.g251450
   enzyme: quinolinate synthase [Arabidopsis thaliana], encoded by AT5G50210; evidence: PMID 16698895, 14977569. Note: The cDNA encoding quinolinate synthase (QS) has been identified in Arabidopsis thaliana using a genomic approach. The enzyme catalyzes the formation of quinolinate from iminoaspartate. The enzyme activity was confirmed through functional complementation of quinolinate synthase deficient E. coli mutants (nadA-). Disruption of QS causes embryo-lethal phenotypes of Arabidopsis thaliana. The transformation of heterozygous plants with a constitutively expressed wild-type QS vector complemented the embryo-lethal phenotype of the homozygous allele.
3. 5-phospho-α-D-ribose 1-pyrophosphate + quinolinate + 2 H+ => β-nicotinate D-ribonucleotide + pyrophosphate + CO2 (EC 2.4.2.19; QUINOPRIBOTRANS-RXN)
   enzyme: quinolinate phosphoribosyltransferase (decarboxylating) [Chlamydomonas reinhardtii], encoded by Cre02.g141200
   enzyme: quinolinate phosphoribosyltransferase [Arabidopsis thaliana], encoded by AT2G01350; evidence: PMID 16698895, 14977569. Note: The cDNA encoding quinolinate phosphoribosyltransferase (QPT) has been isolated in Arabidopsis thaliana using a genomic approach. The enzyme catalyzes the formation of nicotinate mononucleotide (NaMN) from iminoaspartate. Disruption of QPT causes embryo-lethal phenotypes of Arabidopsis thaliana. The transformation of heterozygous plants with a constitutively expressed wild-type QPT vector complemented the embryo-lethal phenotype of the homozygous allele.
   enzyme: quinolinate phosphoribosyltransferase (decarboxylating) [Nicotiana rustica], encoded by pRQPT1; evidence: PMID 11198422. Note: The cDNA encoding quinolinate phosphoribosyltransferase (QPRtase) has been isolated from seeds of Nicotiana rustica and its molecular function confirmed by functional complementation of QPRTase-deficient (nadC-) E. coli mutants. The enzyme catalyzes the transfer of phosphoribosylpyrophosphate (PRPP) to quinolinate forming the nicotinate mononucleotide under release of CO2 and pyrophosphate. The protein is almost identical to the QPRTase isolated from Nicotianum tabacum differing from each other at only seven amino acid residues.
   enzyme: quinolinate phosphoribosyltransferase (decarboxylating) [Nicotiana tabacum], encoded by pTQPT1; evidence: PMID 11198422. Note: The cDNA encoding quinolinate phosphoribosyltransferase (QPRtase) has been isolated from seeds of Nicotiana tabacum and its molecular function confirmed by functional complementation of QPRTase-deficient (nadC-) E. coli mutants. The enzyme catalyzes the transfer of phosphoribosylpyrophosphate (PRPP) to quinolinate forming the nicotinate mononucleotide under release of CO2 and pyrophosphate. QPRtase is mostly expressed in roots of Nicotiana tabacum and appears to be up-regulated upon wounding.
   enzyme: quinolinate phosphoribosyltransferase (decarboxylating) [Ricinus communis], gene not recorded; activated by Mg2+; inhibited by picolinate; evidence: PMID 4422841. Note: Quinolinate phosphoribosyltransferase (QPRtase) has been purified from cotyledons of etiolated castor bean (Ricinus communis) seedlings. The enzyme catalyzes the transfer of phosphoribosylpyrophosphate (PRPP) to quinolinate forming the nicotinate mononucleotide under release of CO2 and pyrophosphate. Inhibition experiments with substrate analogues underlined the importance of the 2- and 3-carboxyl group on the pyridine ring for substrate binding. Kinetic studies pointed to the existence of a ternary complex formed by the enzyme and the two substrates PRPP and quinolate.
4. β-nicotinate D-ribonucleotide + ATP + H+ => nicotinate adenine dinucleotide + pyrophosphate (EC 2.7.7.18; NICONUCADENYLYLTRAN-RXN)
   enzyme: nicotinate mononucleotide adenylyltransferase [Chlamydomonas reinhardtii], encoded by Cre14.g626950
   enzyme: nicotinate mononucleotide adenylyltransferase [Nicotiana tabacum], gene not recorded. Note: The enzyme activity of nicotinate mononucleotide adenylyltransferase (NaMN-AT) has been detected in roots and induced callus cultures of Nicotiana tabacum. NaMN-AT activity was slightly, but gradually enhanced after conditions for increased nicotinate production were applied. The enzyme activity was found throughout the plant being at its highest in roots.
   enzyme: nicotinate-nucleotide adenylyltransferase [Arabidopsis thaliana], encoded by AT5G55810
5. ammonium + ATP + nicotinate adenine dinucleotide => H+ + AMP + pyrophosphate + NAD+ (EC 6.3.1.5; NAD-SYNTH-NH3-RXN)
   no enzyme is linked to this step in the database
6. ATP + nicotinate adenine dinucleotide + L-glutamine + H2O => H+ + L-glutamate + AMP + pyrophosphate + NAD+ (EC 6.3.5.1; NAD-SYNTH-GLN-RXN)
   enzyme: NAD synthetase (glutamine dependent) [Nicotiana tabacum], gene not recorded. Note: The enzyme activity of NAD synthetase (NAD-S) has been detected in roots and induced callus cultures of Nicotiana tabacum. NAD-S activity was not affected after conditions for increased nicotinate production were applied. The enzyme activity was found throughout the plant.
   enzyme: NAD+ synthase (glutamine-hydrolysing) [Chlamydomonas reinhardtii], encoded by Cre10.g435250
   follows step 4

Genes (11): Cre12.g528450, AT5G14760, Cre06.g251450, AT5G50210, Cre02.g141200, AT2G01350, pRQPT1, pTQPT1, Cre14.g626950, AT5G55810, Cre10.g435250
